Glycam1 (MGI:MGI:95759)
Organism: Mus musculus
Type: Gene Ontology causal activity model

Annotated activities:
- Glycam1 has cell adhesion molecule binding; input Sell [physical interaction: PMID 14597732]
- Glycam1 acts causally upstream of or within response to bacterium [expression pattern: PMID 23012479]
- Glycam1 has sulfate binding [direct assay: PMID 14597732]
Other statements:
- Glycam1 (located in extracellular region) [direct assay: PMID 14597732]